Organism: Homo sapiens
Source: CollecTRI2 (part 1 of 3)
Regulator class: candidate transcription cofactor
Content: signed links from curated resources and from text mining of abstracts (ExTRI2); counts in brackets are statements of an increase or a decrease

Activated targets (748):
- ENG: ExTRI2; PMID 20371567
- COL1A2: ExTRI2 (3 up, 0 down); PMID 18434090, 15047702
- CAV1: ExTRI2; PMID 32693003
- TLR4: ExTRI2 (8 up, 2 down); PMID 22015781, 28420166, 30185770, 29862167, 23626014, 27224911, 31467416
- LILRB4: ExTRI2; PMID 26053099, 31798578, 34712735
- RNASE3: ExTRI2; PMID 25463127
- SLC2A2: ExTRI2 (3 up, 1 down); PMID 27134166, 35432224, 31447779, 37817130
- PDX1: ExTRI2 (2 up, 1 down); PMID 26006020, 28546423, 37817130
- IL15: ExTRI2; PMID 28729536
- NLRC3: ExTRI2; PMID 31953872
- IMPDH1: ExTRI2; PMID 30154209
- PPARG: ExTRI2 (16 up, 7 down); PMID 26615875, 30195568, 32612951, 31024074, 29665934, 15504954, 23740969, 35219732 and 18 more
- SLC16A7 (solute carrier family 16 member 7): ExTRI2 (3 up, 0 down); PMID 18093179, 17394554, 19794395
- EIF4B: ExTRI2 (3 up, 0 down); PMID 37686205, 35620059, 33244935, 18836482
- TH: ExTRI2; PMID 22138155
- IL24 (interleukin 24): ExTRI2; PMID 36049333, 20948318
- HSPB1: ExTRI2 (2 up, 0 down); PMID 36914415, 36971475
- DLGAP2 (DLG associated protein 2): ExTRI2; PMID 15755733
- TPT1: ExTRI2 (3 up, 0 down); PMID 27813490, 25092287, 25936523
- CCR1: ExTRI2 (2 up, 0 down); PMID 29212252
- KDR: ExTRI2 (5 up, 3 down); PMID 27165064, 28214828, 31354297, 29333385, 30553049, 28729914, 36464837, 25977334 and 1 more
- DLAT: ExTRI2 (2 up, 0 down); PMID 37949877
- CHAC1: ExTRI2; PMID 37772365
- ABL2: ExTRI2; PMID 25051975
- MKI67: ExTRI2; PMID 37143206
- GDF15: ExTRI2 (3 up, 0 down); PMID 37097817, 25713290, 21632490, 23085437
- CAV3: ExTRI2; PMID 17418092
- ANXA10: ExTRI2; PMID 28665070
- ATG10 (autophagy related 10): ExTRI2; PMID 29101804
- KRT16: ExTRI2; PMID 33149756
- SLC38A2: ExTRI2; PMID 22215663
- NKAP: ExTRI2 (2 up, 0 down); PMID 30464609
- TNFSF13B: ExTRI2; PMID 29768212
- CKM: ExTRI2; PMID 26041412
- RETN: ExTRI2; PMID 37389179
- KIT: ExTRI2 (2 up, 1 down); PMID 25375091, 26886608
- HMGCR (3-hydroxy-3-methylglutaryl-CoA reductase): ExTRI2; PMID 30089652
- SNAI1: ExTRI2 (9 up, 3 down); PMID 22922215, 24626807, 31947591, 34207850, 28098858, 31228948, 34789562, 32994182 and 5 more
- S100A7: ExTRI2; PMID 29432814
- GRIA2: ExTRI2 (2 up, 0 down); PMID 28190237, 28214854, 23948070
- PEG3: ExTRI2; PMID 36451866
- MMP9 (matrix metallopeptidase 9): ExTRI2 (26 up, 8 down); PMID 19208038, 19285553, 27573547, 33352494, 30905432, 38203692, 29857512, 21898400 and 32 more
- HSF1: ExTRI2 (4 up, 1 down); PMID 24954509, 26010766, 22768106, 29541415, 26473447
- ALDH1A1: ExTRI2; PMID 27634934
- STAT3: ExTRI2 (15 up, 4 down); PMID 14560963, 25063062, 25655308, 37544281, 27658964, 25520866, 16427044, 19596836 and 18 more
- SPAG5: ExTRI2 (3 up, 0 down); PMID 36111249, 24853425, 26068792
- JUN: ExTRI2 (3 up, 1 down); PMID 21610153, 26426522, 37588187, 31605630
- EPO: ExTRI2; PMID 35273970
- SREBF2: ExTRI2 (3 up, 0 down); PMID 24755105, 18602894, 33414447, 30858363, 37675273, 21471234
- ST6GAL1: ExTRI2; PMID 34157397
- HCN4 (hyperpolarization activated cyclic nucleotide gated potassium channel 4): ExTRI2; PMID 33208499
- IFNG: ExTRI2 (15 up, 0 down); PMID 25732730, 32670280, 15522880, 26552059, 34551966, 36465179, 24935341, 15150095 and 7 more
- PPARD: ExTRI2 (2 up, 0 down); PMID 19654299
- DPYSL2: ExTRI2 (5 up, 0 down); PMID 28966575, 19648118, 34543692, 26763232
- NOTCH1: ExTRI2 (2 up, 1 down); PMID 24143385, 35992379, 22865656
- LEPR: ExTRI2 (3 up, 0 down); PMID 20151325, 23963458
- EIF4E (eukaryotic translation initiation factor 4E): ExTRI2 (8 up, 4 down); PMID 27094611, 27430283, 17148679, 17041627, 22136849, 35582305, 21635931, 27899988 and 32 more
- FGF5: ExTRI2; PMID 26775702
- HAND2 (heart and neural crest derivatives expressed 2): ExTRI2 (2 up, 0 down); PMID 32869441, 35308329
- MRC1: ExTRI2; PMID 27224911
- ITPR2: ExTRI2; PMID 20727967
- RUNX1: ExTRI2; PMID 31540687
- ILF3: ExTRI2 (3 up, 0 down); PMID 35507914, 31144362
- AKR1C3: ExTRI2; PMID 36799021
- IL5: ExTRI2; PMID 22738676
- ARC: ExTRI2 (3 up, 0 down); PMID 19301428
- CAB39: ExTRI2 (2 up, 0 down); PMID 30779944, 33505470, 31919406
- STIM1: ExTRI2 (2 up, 0 down); PMID 34547769, 22031597
- CXCL2: ExTRI2; PMID 37904989
- RAB1A: ExTRI2; PMID 31527621
- EGLN3: ExTRI2 (2 up, 0 down); PMID 24477694
- KIF5B: ExTRI2; PMID 30779215
- NPM1: ExTRI2 (3 up, 0 down); PMID 27050906, 17308101, 17510408
- PDPK1: ExTRI2; PMID 31633763
- PEPD: ExTRI2 (2 up, 0 down); PMID 20868675
- HBEGF: ExTRI2 (4 up, 0 down); PMID 30216582, 31648182, 35308329
- CHIA: ExTRI2; PMID 33743315
- GPHA2: ExTRI2; PMID 25333702
- MYF5: ExTRI2; PMID 25998386
- BDNF: ExTRI2 (12 up, 4 down); PMID 32246575, 31323191, 34601865, 23752093, 37567427, 25605420, 31865521, 27465579 and 7 more
- AR: ExTRI2 (7 up, 0 down); PMID 15805247, 29220539, 33744394, 24779793, 30089652, 21036700, 22886792, 37889103
- LAMB1: ExTRI2; PMID 18701453
- MAP3K9: ExTRI2; PMID 31663119
- ESR1: ExTRI2 (5 up, 1 down); PMID 29436614, 21284987, 21292829, 23508762, 25801958, 19925796, 23242584, 23215720 and 2 more
- KHDRBS1: ExTRI2 (5 up, 1 down); PMID 28027414, 29152091, 29113791, 31423743, 30050390, 35114278, 32470352, 37874145 and 1 more
- VEGFD: ExTRI2; PMID 25884175
- IKZF1: ExTRI2; PMID 26573296
- PHLPP2: ExTRI2; PMID 30910432
- TCF7L2 (transcription factor 7 like 2): ExTRI2; PMID 30914432, 29967064, 30470729
- PAX7: ExTRI2; PMID 25998386
- IGFBP2: ExTRI2 (4 up, 0 down); PMID 22410287, 17289850, 20370577, 25900365, 36104215, 28911141
- COL4A2: ExTRI2; PMID 35532293
- GMNN: ExTRI2; PMID 36601056
- GRIN2B: ExTRI2 (3 up, 0 down); PMID 29353374, 23948070
- RRN3 (RNA polymerase I transcription factor RRN3): ExTRI2; PMID 15004009
- ARHGEF12: ExTRI2; PMID 34650915
- BTRC (beta-transducin repeat containing E3 ubiquitin protein ligase): ExTRI2; PMID 37771151
- MAP2K6: ExTRI2; PMID 33863779
- TNNI3: ExTRI2; PMID 19801490
- CD63: ExTRI2; PMID 37123908
- PIK3CG: ExTRI2 (2 up, 0 down); PMID 27104187, 26227219, 25100599
- RPS6KB2: ExTRI2 (8 up, 3 down); PMID 37160694, 22183976, 12087098, 17678899, 26059360, 11733037, 17786541, 11108720 and 15 more
- GLS: ExTRI2 (4 up, 1 down); PMID 35019690, 28324019, 26045471, 25798620, 34433044
- HOXC10: ExTRI2; PMID 37733108
- GRIA1: ExTRI2 (5 up, 0 down); PMID 19547753, 28214854, 34419429, 26315757, 27211904, 30291938, 31913078, 26338711 and 1 more
- WNT3: ExTRI2 (2 up, 0 down); PMID 29662193
- IGF1: ExTRI2 (3 up, 1 down); PMID 29225596, 23054195, 15550386, 21418148, 28729536, 27893811, 24378853, 24205274 and 6 more
- FOXA1: ExTRI2; PMID 29993139
- SPR: ExTRI2; PMID 31217051
- CS (citrate synthase): ExTRI2; PMID 25843656
- MMP2: ExTRI2 (24 up, 7 down); PMID 24043133, 14993222, 26940200, 34692658, 28746469, 29371951, 37746644, 24700142 and 22 more
- MDM2: ExTRI2 (5 up, 1 down); PMID 15199126, 25482947, 17332326, 17329361, 25639470, 21213101, 36165233, 21504235 and 2 more
- EIF4EBP2: ExTRI2; PMID 29453322, 21841310, 36773079
- FGF7: ExTRI2; PMID 34936509
- PGK1: ExTRI2; PMID 26356530, 26539968, 34445528
- CDK6: ExTRI2 (5 up, 2 down); PMID 32747423, 34016142, 30167080, 28905990, 35993954, 36683349, 34572904
- PHLPP1: ExTRI2 (4 up, 1 down); PMID 21177869, 24061475
- EPSTI1 (epithelial stromal interaction 1): ExTRI2; PMID 32826876
- PECAM1 (platelet and endothelial cell adhesion molecule 1): ExTRI2; PMID 33272162, 23791876
- DMD (dystrophin): ExTRI2; PMID 20008564
- ACAN: ExTRI2 (2 up, 0 down); PMID 32485037, 25446723
- IL17A: ExTRI2 (16 up, 2 down); PMID 31768762, 32194539, 26558536, 30447474, 32141263, 23505568, 27067005, 36465179 and 8 more
- SOX9: ExTRI2; PMID 26878385
- HSPA1B: ExTRI2; PMID 34839600, 36801237
- MAP2K1: ExTRI2 (2 up, 0 down); PMID 33863779, 33951440
- SCD: ExTRI2 (4 up, 0 down); PMID 36604142, 20109524, 18481202, 36889082, 28604762, 34311471, 20876744
- BAX: ExTRI2 (8 up, 6 down); PMID 25641147, 23705975, 28801605, 30526568, 37780942, 28905990, 12145207, 32808351 and 8 more
- BCL2L10: ExTRI2; PMID 28259820
- CACNA1D (calcium voltage-gated channel subunit alpha1 D): ExTRI2; PMID 34417327
- MDM4: ExTRI2 (3 up, 0 down); PMID 24285179, 25394965
- SNAP23: ExTRI2; PMID 30943982
- PSCA: ExTRI2; PMID 9625453
- NPPA: ExTRI2 (4 up, 2 down); PMID 25451332, 33465437, 37681442, 17891781, 18391093
- NGDN: ExTRI2; PMID 19054297, 22907434, 10325225, 15452223
- AKT3: ExTRI2 (3 up, 2 down); PMID 32047516, 28352194, 31663119, 28215400, 26267321, 23588885, 26709097
- NES (nestin): ExTRI2; PMID 24187831
- SLC38A4 (solute carrier family 38 member 4): ExTRI2; PMID 30938753
- SEMA7A: ExTRI2; PMID 30568033
- GPNMB: ExTRI2 (2 up, 0 down); PMID 20133820, 35941720, 37095531, 35072947
- SOX10: ExTRI2 (2 up, 0 down); PMID 33276084, 35167164
- CA9 (carbonic anhydrase 9): ExTRI2; PMID 18781596
- ENO2: ExTRI2 (3 up, 1 down); PMID 24187831, 20678995, 32398667
- P4HA1: ExTRI2; PMID 24835866
- SLC2A3: ExTRI2 (4 up, 0 down); PMID 25578782, 37622462, 26347605
- RHOA: ExTRI2 (4 up, 1 down); PMID 30005970, 34627341, 24066152, 21318349, 22074495, 25653381, 22337890, 26735435
- SKP2: ExTRI2 (8 up, 1 down); PMID 22733130, 25739982, 28942285, 27258250, 26287402, 27600020, 16859513, 29986739 and 3 more
- CNBP: ExTRI2; PMID 36744130, 37953311
- HAS2: ExTRI2; PMID 20501660
- PSEN1: ExTRI2 (3 up, 0 down); PMID 32114433, 32114428
- BMP7: ExTRI2; PMID 37247809
- PREX1: ExTRI2; PMID 20018810
- FASN: ExTRI2 (16 up, 3 down); PMID 34046694, 20218616, 24866893, 36799021, 26112000, 17631500, 32525817, 30221356 and 10 more
- VRK2: ExTRI2; PMID 37653031
- LTBP2: ExTRI2 (2 up, 0 down); PMID 32826876
- ADAM28: ExTRI2 (2 up, 0 down); PMID 24007880, 29882245
- HK2: ExTRI2 (10 up, 1 down); PMID 29384225, 29886375, 35432224, 37539493, 24890811, 33856720, 36168616, 37179292 and 5 more
- PCSK9: ExTRI2 (2 up, 1 down); PMID 30679557, 32215854, 33108009, 28028691
- PRMT1: ExTRI2; PMID 33741434
- TGFA: ExTRI2; PMID 35975713
- LIF: ExTRI2 (2 up, 1 down); PMID 30536902, 32869441, 21527666, 30993706
- PGAM1: ExTRI2 (5 up, 0 down); PMID 29362480, 36400203, 29386088
- CRY1: ExTRI2 (2 up, 0 down); PMID 29750810
- TTK: ExTRI2; PMID 37352361
- UCHL1: ExTRI2; PMID 31309116
- EDN1: ExTRI2; PMID 28042875, 31865146
- IRF5: ExTRI2; PMID 18924132
- GPER1: ExTRI2 (2 up, 0 down); PMID 27796870, 31447779
- NUP37: ExTRI2; PMID 34888748
- GZMB: ExTRI2 (3 up, 0 down); PMID 19930596, 37352115
- S100A4: ExTRI2 (4 up, 0 down); PMID 28220552, 23383075, 28656223
- BCL3 (BCL3 transcription coactivator): ExTRI2 (2 up, 0 down); PMID 22069700, 17110454
- CCNL2: ExTRI2; PMID 15028555, 32630532
- PRKCA: ExTRI2 (2 up, 0 down); PMID 23563259, 36870011, 22139837, 18566587
- FABP4: ExTRI2 (3 up, 0 down); PMID 28665070, 30575815, 29538677
- OXSR1: ExTRI2; PMID 24191005
- MED15: ExTRI2 (3 up, 0 down); PMID 27974704
- GNL3: ExTRI2; PMID 25880415
- HGF: ExTRI2 (3 up, 0 down); PMID 17466941, 37520551
- PLP1: ExTRI2; PMID 37817523, 19439614
- TWIST1: ExTRI2 (4 up, 0 down); PMID 23832765, 28098858, 24369899, 32705169, 37949877
- B3GALT4: ExTRI2; PMID 36284313
- SRR: ExTRI2; PMID 24936922
- SLCO2A1: ExTRI2; PMID 26464663
- YY1: ExTRI2; PMID 24326773, 25843656, 23403125
- HMMR: ExTRI2 (2 up, 0 down); PMID 34099592
- DPYD: ExTRI2; PMID 19764996
- PARD3: ExTRI2; PMID 24667291
- BHLHE40: ExTRI2 (2 up, 0 down); PMID 38064101, 27792527
- CHI3L1: ExTRI2 (2 up, 0 down); PMID 33797808, 8255457
- TDRG1: ExTRI2; PMID 27104982
- IRF4: ExTRI2; PMID 24211184, 29844370, 31572396
- AHSG: ExTRI2; PMID 37124481
- FYN: ExTRI2; PMID 21858874
- STAT5B: ExTRI2; PMID 22442148
- DYNLL1: ExTRI2; PMID 37741456
- PTX3: ExTRI2; PMID 34897684, 32565247
- JUNB: ExTRI2; PMID 25303440
- CCND3: ExTRI2 (4 up, 0 down); PMID 16282343, 16219581, 29099263, 20458731, 35792239
- ATG14: ExTRI2 (2 up, 1 down); PMID 30348524, 34728604
- CTSD: ExTRI2 (2 up, 0 down); PMID 32440096, 29209172, 33747165, 30716115
- ASS1: ExTRI2; PMID 35864952
- RAB5A: ExTRI2 (2 up, 0 down); PMID 20001421, 30618640
- CDKN1A: ExTRI2 (16 up, 11 down); PMID 32363922, 18486258, 24205274, 21864408, 28797827, 28905415, 16282343, 14715082 and 22 more
- SP7: ExTRI2; PMID 36484410
- SYT12: ExTRI2; PMID 32108133
- GH1: ExTRI2; PMID 27267848
- SNAI2 (snail family transcriptional repressor 2): ExTRI2 (11 up, 2 down); PMID 23566666, 23554977, 28574664, 22922215, 28098858, 34320372, 35992379, 24130883 and 4 more
- ALPP: ExTRI2; PMID 30421162
- SERPINE1: ExTRI2; PMID 25520866
- ADCK1: ExTRI2 (2 up, 0 down); PMID 36371387
- IGF2: ExTRI2 (3 up, 0 down); PMID 14662739, 18079193, 23054195, 17892857, 16043480, 19794149, 21200031, 25543836
- INSR: ExTRI2 (5 up, 0 down); PMID 29077002, 26584640, 21962509, 34087222, 37772579
- RRM2: ExTRI2; PMID 28507282, 28431975
- PDE4B: ExTRI2; PMID 28935818
- NR4A3: ExTRI2; PMID 19720740
- TBX21: ExTRI2 (6 up, 0 down); PMID 32431684, 23222894, 21511183, 20696947, 20060330, 29487385, 33795689
- APP: ExTRI2 (6 up, 4 down); PMID 32200384, 33361598, 25976650, 28659580, 32114428, 6845248, 34060734, 30243986 and 4 more
- CCR5: ExTRI2; PMID 18802080
- CCL3: ExTRI2; PMID 38180616
- COL1A1: ExTRI2 (2 up, 0 down); PMID 15047702, 33359326
- RET: ExTRI2; PMID 20940044
- CTNNB1: ExTRI2 (4 up, 1 down); PMID 21239045, 24954509, 35530256, 33982789, 32922037, 19883644
- ULK2: ExTRI2; PMID 34728604, 19225151
- SRC: ExTRI2; PMID 25682869
- RNF128 (ring finger protein 128): ExTRI2; PMID 28114324
- SLC7A5 (solute carrier family 7 member 5): ExTRI2 (11 up, 0 down); PMID 35301401, 14977877, 29198077, 26657242, 29369436, 37953589, 29344181, 28856713
- CACNA1C: ExTRI2; PMID 35876633
- RHOQ: ExTRI2; PMID 24667291
- PRKAA1: ExTRI2 (4 up, 3 down); PMID 27248356, 23147639, 28968688, 36081994, 23974095, 31915322, 26156288, 28137648 and 5 more
- ICAM1: ExTRI2 (5 up, 10 down); PMID 15843586, 20459645, 19074768, 37961551, 35489420
- RHEB: ExTRI2 (7 up, 1 down); PMID 19451232, 24269559, 29743490, 14684181, 18550814, 24744907, 24262949, 32339519 and 10 more
- CFLAR: ExTRI2 (3 up, 1 down); PMID 24714080, 16818631, 14581487, 28092744
- RPS19: ExTRI2; PMID 29976410
- ZEB1: ExTRI2 (4 up, 3 down); PMID 34320372, 24078802, 25043300, 23554977, 31632515, 27014910, 30607788
- MOG: ExTRI2; PMID 37817523
- MMP14: ExTRI2 (2 up, 1 down); PMID 36288207, 26919102, 20620173, 35790279
- SIRT6: ExTRI2; PMID 32057805
- BRCA1: ExTRI2 (2 up, 0 down); PMID 28389374, 35752616, 31771139
- SYN2: ExTRI2 (4 up, 0 down); PMID 30785256
- AIF1: ExTRI2; PMID 31545432
- PCOLCE: ExTRI2; PMID 24835866
- BMI1: ExTRI2 (5 up, 0 down); PMID 33073679, 33479203, 24143385, 26191215, 29666061
- RAP1B: ExTRI2 (2 up, 0 down); PMID 18842593, 27712585
- HSP90AA1: ExTRI2 (2 up, 1 down); PMID 35752616, 27379204, 30541828
- BCL2: ExTRI2 (19 up, 11 down); PMID 29687840, 23850692, 26004684, 25641147, 25484022, 37123908, 19764996, 34261294 and 28 more
- NME1: ExTRI2; PMID 29562234
- IL17F: ExTRI2; PMID 36465179
- TFRC: ExTRI2 (3 up, 0 down); PMID 37634562, 25385842, 17277121
- TFF2 (trefoil factor 2): ExTRI2; PMID 33352285
- SHH: ExTRI2; PMID 16799564
- SLC1A3: ExTRI2; PMID 28906039
- NUCB2: ExTRI2 (4 up, 0 down); PMID 22508056, 23537086, 29085189, 32784967, 23955309
- MTF1: ExTRI2; PMID 29707960
- FLT1: ExTRI2; PMID 16959214, 36546119, 30553049
- BCRP1: ExTRI2; PMID 18702307, 33912444
- AXL: ExTRI2; PMID 34965300, 28675785, 30386383
- PLOD1: ExTRI2; PMID 24835866
- KPNA2: ExTRI2 (3 up, 0 down); PMID 27009856, 31920336
- SLC13A5 (solute carrier family 13 member 5): ExTRI2; PMID 32444674, 34323067
- IL1B: ExTRI2 (18 up, 10 down); PMID 33282751, 31244838, 27593484, 32201525, 21139583, 32973770, 28214828, 26552059 and 19 more
- DNAJB8: ExTRI2; PMID 29316077
- KLF5: ExTRI2 (2 up, 1 down); PMID 31534497, 31049798, 28165488
- SOX7: ExTRI2; PMID 27528602
- MAPK8: ExTRI2 (2 up, 0 down); PMID 37588187, 36012464, 32114433
- FGF21: ExTRI2 (6 up, 0 down); PMID 29718710, 25713290, 37124481, 25843656, 36909316
- ATG5: ExTRI2 (7 up, 4 down); PMID 30228064, 26847932, 34215725, 29603367, 28408137, 29484437, 32236599, 24556681 and 4 more
- IL33: ExTRI2; PMID 37904989
- AMH: ExTRI2; PMID 34620881
- CCL2: ExTRI2 (6 up, 0 down); PMID 24043133, 30845380, 31781676, 33797808, 35449126, 35670054, 31922885
- CRTC2: ExTRI2 (4 up, 2 down); PMID 35428325, 23872070, 37846480, 23991179, 10260017
- GJA1 (gap junction protein alpha 1): ExTRI2 (6 up, 6 down); PMID 26914606, 32901500, 24423443, 36361860, 27014778, 30341186, 28181145, 21633095
- MMP7: ExTRI2 (3 up, 0 down); PMID 20019183, 28634370, 25909163
- HTT: ExTRI2 (2 up, 0 down); PMID 31622602, 28732797
- SYNDIG1: ExTRI2; PMID 34522005
- PROC: ExTRI2; PMID 19091791
- ABCB1: ExTRI2 (11 up, 5 down); PMID 23792120, 27212159, 28229367, 26460589, 28042875, 29075060, 29029490, 26902021 and 5 more
- GFER: ExTRI2; PMID 36406327
- MAPK14: ExTRI2; PMID 33863779
- POSTN: ExTRI2 (2 up, 0 down); PMID 29284199, 24349533
- PCK1: ExTRI2; PMID 27551450
- TERT: ExTRI2 (3 up, 1 down); PMID 34077553, 30415472, 27777385
- EIF4A1: ExTRI2; PMID 33037136
- DGKQ: ExTRI2; PMID 34395258
- FST: ExTRI2; PMID 20566686
- CDKN1C: ExTRI2; PMID 22394561
- EEF1A1: ExTRI2 (2 up, 0 down); PMID 15958750, 37328464
- BCAN: ExTRI2; PMID 25446723
- EIF3I (eukaryotic translation initiation factor 3 subunit I): ExTRI2 (2 up, 0 down); PMID 25123845
- IDH2: ExTRI2; PMID 35019690
- VCAM1: ExTRI2 (4 up, 0 down); PMID 29187895, 35489420, 37841916
- CD209: ExTRI2 (3 up, 0 down); PMID 31540687, 32488108
- PROM1: ExTRI2 (3 up, 2 down); PMID 19738050, 22145042, 26556861, 26399781
- ALDH1A3: ExTRI2; PMID 35831872, 33667521
- EPHA2: ExTRI2; PMID 27994652, 33878034
- AGTR2: ExTRI2; PMID 21977024
- SLC1A1: ExTRI2; PMID 21371038
- RAN: ExTRI2; PMID 20028979
- ORAI1: ExTRI2; PMID 22031597
- EIF4G1: ExTRI2 (3 up, 0 down); PMID 15613684, 12777372, 15452223, 36773079, 36870011, 31284427, 37728694, 35857873 and 4 more
- GDF10: ExTRI2; PMID 27525855
- CYLD: ExTRI2; PMID 35449295
- ERCC1: ExTRI2; PMID 17332341
- VSTM2A: ExTRI2 (2 up, 0 down); PMID 33196296
- MYOD1: ExTRI2 (3 up, 0 down); PMID 25998386, 38223826, 24963862
- NFKBIA: ExTRI2 (2 up, 0 down); PMID 36014933, 33860440
- GAP43: ExTRI2; PMID 20615870, 26565787
- BIRC7: ExTRI2; PMID 20717925
- ACSBG1: ExTRI2; PMID 9625453
- GOLM1: ExTRI2 (3 up, 0 down); PMID 31186161, 36763539, 29181846
- PLK1: ExTRI2 (4 up, 0 down); PMID 23832765, 24369899, 26124292
- IL1RN: ExTRI2; PMID 21139583, 30563983
- CDC6: ExTRI2 (3 up, 0 down); PMID 31285446
- ANGPT2: ExTRI2 (2 up, 0 down); PMID 16075055, 26092770, 22289349
- ENO1: ExTRI2; PMID 33968941, 32985258
- TREM1: ExTRI2 (3 up, 0 down); PMID 25448705
- IGBP1 (immunoglobulin binding protein 1): ExTRI2; PMID 18625885
- ARPC3: ExTRI2; PMID 32139584
- SOX2: ExTRI2 (10 up, 2 down); PMID 26878385, 36963368, 23804702, 29316077, 36636818, 22865656, 26775702, 27050147 and 2 more
- GINS2: ExTRI2; PMID 35530279
- CSNK2A1: ExTRI2 (2 up, 0 down); PMID 37391010
- TNFSF11: ExTRI2; PMID 33693564, 33176606
- NFE2L2: ExTRI2 (8 up, 1 down); PMID 31762993, 29152091, 31494242, 22521877, 28371616, 32450402, 38183635, 22848625 and 5 more
- IKBKB: ExTRI2; PMID 32211535, 33860440
- BEX4: ExTRI2; PMID 29660335
- SLC1A2: ExTRI2 (16 up, 2 down); PMID 38176931, 31004734, 32835451, 24108520, 20152809, 21646048, 26194056, 30261717 and 2 more
- ITGB1: ExTRI2; PMID 26337467
- YBX1: ExTRI2 (5 up, 0 down); PMID 33451103, 23285076, 31672764, 24378923, 27391337, 36949044
- MYRF: ExTRI2; PMID 36361730
- CSF1: ExTRI2; PMID 33059737
- TGFBR1: ExTRI2; PMID 32702244
- CDC42: ExTRI2 (3 up, 0 down); PMID 24066152, 22337890, 31016533
- MYLK3: ExTRI2; PMID 34251297
- PAWR: ExTRI2; PMID 29330285
- IFI27: ExTRI2; PMID 36157928, 21103079
- DSPP: ExTRI2 (3 up, 0 down); PMID 21763898, 33334200
- NME2: ExTRI2; PMID 29562234
- KSR1: ExTRI2; PMID 27994652
- SMN1: ExTRI2; PMID 33353564
- MYBL2: ExTRI2; PMID 35557985
- ACSL3: ExTRI2; PMID 24631848
- IL10: ExTRI2 (21 up, 2 down); PMID 23626014, 36603482, 38032450, 26122641, 20828737, 26210045, 25051975, 23315073 and 16 more
- MALAT1: ExTRI2 (4 up, 0 down); PMID 31028199, 36406327
- RPS6KA1: ExTRI2; PMID 24664767, 31959810, 20139179, 26149281
- RBPJ: ExTRI2; PMID 21731759
- HIF1A: ExTRI2 (177 up, 20 down); PMID 25448705, 12242281, 35117029, 22919032, 31737114, 22178140, 21897387, 10749120 and 190 more
- CD274: ExTRI2 (43 up, 10 down); PMID 26637667, 32854033, 32558328, 31410753, 37801076, 34126195, 30206229, 34790802 and 42 more
- KDM1A (lysine demethylase 1A): ExTRI2 (2 up, 2 down); PMID 34942999, 35077015, 35000672
- NOS2: ExTRI2 (12 up, 5 down); PMID 31531061, 24569105, 21208419, 16919605, 20135642, 19576187, 17588951, 31632585 and 8 more
- ACLY: ExTRI2 (3 up, 0 down); PMID 25339766, 34323067, 34311471
- IRF3: ExTRI2 (2 up, 0 down); PMID 20728939, 32512010
- GSK3B: ExTRI2 (9 up, 2 down); PMID 19883644, 19799425, 23585566, 29314656, 31186161, 35934766, 18983912, 31104320 and 7 more
- STMN1: ExTRI2 (2 up, 0 down); PMID 31994271, 27199567
- PRKCZ: ExTRI2; PMID 32087218
- NLRP3: ExTRI2 (5 up, 4 down); PMID 31182921, 38067160, 32670056, 30945296, 36594089, 26946964, 29515594, 35184679 and 1 more
- ITGAM: ExTRI2; PMID 33272162, 37225457
- SLIT2: ExTRI2; PMID 22469973
- KCND2 (potassium voltage-gated channel subfamily D member 2): ExTRI2 (2 up, 0 down); PMID 23703525, 23066017
- FOS (Fos proto-oncogene, AP-1 transcription factor subunit): ExTRI2 (4 up, 0 down); PMID 26122641, 32848550, 34187953, 34355805, 29555746
- NF1: ExTRI2; PMID 25534823, 18614546
- CHUK: ExTRI2; PMID 27486771
- TPR: ExTRI2; PMID 32207633
- MTRR: ExTRI2 (2 up, 0 down); PMID 24012499
- GRN: ExTRI2 (4 up, 0 down); PMID 31713081, 27341800
- DAPK1: ExTRI2; PMID 27930338
- SLC3A2: ExTRI2; PMID 29369436
- EIF4A2: ExTRI2; PMID 24135829, 36870011, 36773079, 37728694
- PIK3CD: ExTRI2; PMID 34067022, 26227219, 26267321
- HAGLROS: ExTRI2; PMID 29329543
- RPS6: ExTRI2 (32 up, 0 down); PMID 19225536, 23361300, 17284572, 17018601, 23015458, 36817783, 25926782, 36198355 and 76 more
- BSG: ExTRI2 (5 up, 0 down); PMID 33490072, 32775012, 27186413, 32368402
- PPM1D: ExTRI2; PMID 29367109
- PFKFB4: ExTRI2 (2 up, 0 down); PMID 35917405
- PDK1: ExTRI2 (2 up, 1 down); PMID 29627439, 37332080, 30770351, 37259393, 34590156, 28661070, 27893811, 35381781 and 2 more
- EFNB1: ExTRI2 (2 up, 0 down); PMID 28489485, 22723427
- CCNE1: ExTRI2 (5 up, 0 down); PMID 25739982, 23618858
- FTH1: ExTRI2; PMID 37634562, 37008632
- IL13: ExTRI2 (2 up, 0 down); PMID 17389581, 22738676
- PTPN11: ExTRI2; PMID 34933095
- IL2RB: ExTRI2 (2 up, 0 down); PMID 21511183
- CLEC7A: ExTRI2; PMID 33743315
- TYMS: ExTRI2 (6 up, 0 down); PMID 22203472, 19764996, 31086573, 22336586, 36308643
- NT5E: ExTRI2 (3 up, 0 down); PMID 28680754, 25445394, 35222389
- CCND2: ExTRI2 (4 up, 0 down); PMID 17510244, 26740601, 37497684, 17892597, 37775560, 26818915
- VIM: ExTRI2 (6 up, 3 down); PMID 26154142, 25667447, 22952236, 21504235, 32439259, 32922037, 21806057, 28446743 and 2 more
- SIVA1: ExTRI2; PMID 26037915
- ERBB4: ExTRI2; PMID 29674181
- RPL23 (ribosomal protein L23): ExTRI2; PMID 27402081
- CCL5 (C-C motif chemokine ligand 5): ExTRI2 (2 up, 1 down); PMID 28380429, 35422816
- PPP5C: ExTRI2 (3 up, 0 down); PMID 15218033
- OCLN: ExTRI2 (3 up, 0 down); PMID 29767093, 27823626
- SCARB1: ExTRI2 (4 up, 0 down); PMID 24713582, 30278109
- RPL11: ExTRI2; PMID 25482947
- MBNL1: ExTRI2; PMID 32683410
- PPIA: ExTRI2; PMID 36075565
- AGER: ExTRI2; PMID 35331184, 33391448
- PAX6: ExTRI2; PMID 19097998
- PDGFD: ExTRI2; PMID 34395258
- WDR5 (WD repeat domain 5): ExTRI2; PMID 33022573
- H19: ExTRI2; PMID 28665070
- MCL1: ExTRI2 (19 up, 7 down); PMID 36171331, 26460954, 27379204, 12393532, 29374168, 26323436, 24650799, 18483275 and 17 more
- ARHGDIB: ExTRI2; PMID 21518140
- TGFB1: ExTRI2 (3 up, 2 down); PMID 22427849, 20232305, 37980977, 31766386, 31684190, 16611854
- SGK1: ExTRI2 (15 up, 0 down); PMID 35975983, 18570873, 30422662, 30993706, 24131995, 23581296, 19764891, 34679726 and 10 more
- SLC1A5: ExTRI2; PMID 29369436
- VGF: ExTRI2 (4 up, 0 down); PMID 25542689, 36550125
- CLOCK: ExTRI2 (2 up, 0 down); PMID 29750810, 35018792
- EPAS1: ExTRI2 (7 up, 0 down); PMID 26876207, 27412013, 21559457, 21814490, 10260148, 18945681, 28431975, 20574527 and 3 more
- PRDM1: ExTRI2 (2 up, 0 down); PMID 37338411, 34536451, 30177845
- SLC2A1: ExTRI2 (26 up, 0 down); PMID 18215134, 18650261, 31555280, 34516556, 23265586, 28068944, 35432224, 9755080 and 19 more
- POLI: ExTRI2; PMID 15004009, 14688273
- GLI1: ExTRI2 (8 up, 1 down); PMID 25297633, 33637972, 29321573, 31492956, 30841479, 29250185, 22439934, 30143258 and 4 more
- PRPSAP1: ExTRI2; PMID 36601078
- PLAU (plasminogen activator, urokinase): ExTRI2 (3 up, 0 down); PMID 20352621, 19331815
- CTSK: ExTRI2; PMID 19060845, 34069976
- SLC5A6: ExTRI2; PMID 36534331
- EDA: ExTRI2; PMID 20615404
- SLC6A8: ExTRI2; PMID 17982255
- KCNA3: ExTRI2 (2 up, 0 down); PMID 31790901
- SNRPA1: ExTRI2; PMID 32420585
- TRAIP: ExTRI2; PMID 26369285
- CCNB1: ExTRI2; PMID 32363922, 21287681, 34916946, 19220580, 32755651
- HLA-E: ExTRI2; PMID 38149913
- AQP3 (aquaporin 3 (Gill blood group)): ExTRI2 (4 up, 1 down); PMID 36133400, 36181978, 24685565, 16651733, 28377226
- SIRT3: ExTRI2 (2 up, 0 down); PMID 35019690, 35430482, 24924131
- FAM135B: ExTRI2; PMID 33340561
- UBE2Q1 (ubiquitin conjugating enzyme E2 Q1): ExTRI2; PMID 33770685
- SLC16A3: ExTRI2; PMID 34172808, 32985258

Regulator: MTOR (mechanistic target of rapamycin kinase)
